12-methyl-3-hydroxy-tetra-decanoyl-ACP (cpd11513) in ModelSEED biochemistry

formula C26H49N2O9PRS, charge -1, mass 597.0

Formed in:
- NADPH + H+ + 12-methyl-3-oxo-tetra-decanoyl-ACP <=> NADP + 12-methyl-3-hydroxy-tetra-decanoyl-ACP (rxn05376, EC 1.1.1.0)
Consumed in:
- 12-methyl-3-hydroxy-tetra-decanoyl-ACP <=> H2O + 12-methyl-trans-tetra-dec-2-enoyl-ACP (rxn05377, EC 4.2.1.0)